Pathway: tRNA-queuosine biosynthesis
Organism: Streptococcus agalactiae serotype III (strain NEM316)

Class: tRNA modification

Member: S-adenosylmethionine:tRNA ribosyltransferase-isomerase, gene queA (gbs0817), UniProt Q8E611, EC 2.4.99.17
  7-aminomethyl-7-carbaguanosine(34) in tRNA + S-adenosyl-L-methionine = epoxyqueuosine(34) in tRNA + adenine + L-methionine + 2 H(+) [RHEA:32155]
  Location: Cytoplasm
  Evidence for the pathway: by sequence model
Member: Queuine tRNA-ribosyltransferase, gene tgt (gbs0432), UniProt Q8E6X6, EC 2.4.2.29
  7-aminomethyl-7-carbaguanine + guanosine(34) in tRNA = 7-aminomethyl-7-carbaguanosine(34) in tRNA + guanine [RHEA:24104]
  Cofactors: Zn(2+)
  Evidence for the pathway: by sequence model
